# Shbg, sex hormone binding globulin (Rattus norvegicus)

Lipid-related gene in the LIPID MAPS Proteome Database (LMP012434). Gene ID 24775. UniProt P08689.

Synonyms: Abpa;
Alternate names: sex hormone-binding globulin; ABP; SBP; androgen binding protein; sex steroid-binding protein; testis-specific androgen-binding protein; Sex hormone binding globulin or androgen-binding protein (other gene product from ABP gene);
Map Location: 10q24
Summary: plays a role in extracellular transport of androgens [RGD, Feb 2006]
Function: Functions as an androgen transport protein, but may also be involved in receptor mediated processes. Each dimer binds one molecule of steroid. Specific for 5-alpha-dihydrotestosterone, testosterone, and 17-beta-estradiol. Regulates the plasma metabolic clearance rate of steroid hormones by controlling their plasma concentration (By similarity)
Similarity: Contains 2 laminin G-like domains
Subcellular Location: Secreted. Note=In testis, it is synthesized by the Sertoli cells, secreted into the lumen of the seminiferous tubule and transported to the epididymis.
Subunit: Homodimer.
Tissue Specificity: Isoform 2 is only expressed in the liver.
GO function: steroid binding (IEA)
GO process: primary spermatocyte growth (IMP)
GO component: extracellular space (TAS); extracellular vesicular exosome (IEA)
Domains: Concanavalin A-like lectin/glucanase domain; Laminin G domain